4-(N-methyl-N-nitrosamino)-1-(3-pyridyl)-1-butanone (part 1 of 2)
Homo sapiens, Comparative Toxicogenomics Database, MeSH C016583

4-(N-methyl-N-nitrosamino)-1-(3-pyridyl)-1-butanone results in increased expression of mRNA:
- ALDH7A1, ASL, CHD1L, COMMD1, H3-4, HCRTR2, MIS18A, MT1F, NPC1, RFX1, SELENOO, SMG1, SMOC1, TARS1, UBA52, UBE2R2, ZNF621 (PMID 19038236)
- BCL2, GATA3, NFKB1, PCNA, STAT1 (PMID 16582591)
- CCND1, DKK1, HES1 (PMID 28321046)
- MIR155, MIR21 (PMID 32326378)
- CNTN1 (PMID 19027725)
- TNFAIP3 (PMID 21873647)

4-(N-methyl-N-nitrosamino)-1-(3-pyridyl)-1-butanone results in decreased expression of mRNA:
- GTPBP1, LTB4R, PGD, RAD23B, RHCG, SLC9A9, SOAT2, FASTKD4, TSC22D1 (PMID 19038236)
- FEN1, PARP1, PCNA, XRCC1 (PMID 35435490)
- MIR422A, MLH1, MSH2 (PMID 32326378)
- PDCD4, TPD52 (PMID 21873647)

4-(N-methyl-N-nitrosamino)-1-(3-pyridyl)-1-butanone results in decreased expression of protein:
- FEN1, PARP1, PCNA, XRCC1 (PMID 35435490)
- CCL2, CXCL8, IL6 (PMID 15762874)
- CDKN1A, CDKN1B, TP53 (PMID 18805435)
- CDH1, OCLN (PMID 30236600)
- BAD (PMID 18508827)
- BAX (PMID 30259641)
- XPO1 (PMID 20421341)

4-(N-methyl-N-nitrosamino)-1-(3-pyridyl)-1-butanone results in increased expression of protein:
- BCL2, BIRC3, HMOX1 (PMID 18508827)
- CCNE1, CDH2, SNAI2 (PMID 30236600)
- NANOG, XIAP (PMID 30259641)
- CCND1 (PMID 18805435)
- CDKN1A (PMID 20421341)
- CHRNA7 (PMID 17459420)
- H2AX (PMID 34784199)
- MKI67 (PMID 21776270)
- TP53 (PMID 19931552)
- TP53BP1 (PMID 26231820)

4-(N-methyl-N-nitrosamino)-1-(3-pyridyl)-1-butanone results in increased phosphorylation of protein:
- ATF1, CREB1, EGFR, MAPK1, MAPK3 (PMID 16671086)
- AKT1 (PMID 34784199)
- H2AX (PMID 26231820)
- NFKBIA (PMID 18508827)
- RB1 (PMID 18805435)
- RPS6KB1 (PMID 30259641)
- TP53 (PMID 20421341)

4-(N-methyl-N-nitrosamino)-1-(3-pyridyl)-1-butanone results in increased activity of protein:
- MAPK1, MAPK3, MYC, RAF1 (PMID 17459420)
- CHRNA7 (PMID 19027725)
- GATA3 (PMID 16835749)
- NFKB1 (PMID 18508827)
- PTGS2 (PMID 15762874)
- STAT1 (PMID 16582591)

4-(N-methyl-N-nitrosamino)-1-(3-pyridyl)-1-butanone results in increased expression of mRNA alternative form:
- FOXP1, NIPBL (PMID 35435490)

4-(N-methyl-N-nitrosamino)-1-(3-pyridyl)-1-butanone binds to protein:
- CHRNA7 (PMID 16835749)

4-(N-methyl-N-nitrosamino)-1-(3-pyridyl)-1-butanone results in increased methylation of promoter:
- DAPK1 (PMID 15172992)

4-(N-methyl-N-nitrosamino)-1-(3-pyridyl)-1-butanone results in increased expression of protein modified form:
- H2AX (PMID 35435490)

4-(N-methyl-N-nitrosamino)-1-(3-pyridyl)-1-butanone affects the localization of protein:
- TP53 (PMID 19931552)

4-(N-methyl-N-nitrosamino)-1-(3-pyridyl)-1-butanone results in increased ADP-ribosylation of protein:
- TP53 (PMID 20421341)

Interactions in context:
- [Benzo(a)pyrene co-treated with 4-(N-methyl-N-nitrosamino)-1-(3-pyridyl)-1-butanone] results in increased expression of ACSL1 mRNA (PMID 20146248)
- [Benzo(a)pyrene co-treated with 4-(N-methyl-N-nitrosamino)-1-(3-pyridyl)-1-butanone] results in increased expression of AGPAT1 mRNA (PMID 20146248)
- AKR1C1 protein results in increased metabolism of 4-(N-methyl-N-nitrosamino)-1-(3-pyridyl)-1-butanone (PMID 11306090)
- AKR1C2 protein results in increased metabolism of 4-(N-methyl-N-nitrosamino)-1-(3-pyridyl)-1-butanone (PMID 11306090)
- AKR1C4 protein results in increased metabolism of 4-(N-methyl-N-nitrosamino)-1-(3-pyridyl)-1-butanone (PMID 11306090)
- 2-(4-morpholinyl)-8-phenyl-4H-1-benzopyran-4-one inhibits the reaction [4-(N-methyl-N-nitrosamino)-1-(3-pyridyl)-1-butanone results in increased phosphorylation of AKT1 protein] (PMID 34784199)
- 2-(4-morpholinyl)-8-phenyl-4H-1-benzopyran-4-one inhibits the reaction [4-(N-methyl-N-nitrosamino)-1-(3-pyridyl)-1-butanone results in increased phosphorylation of and results in increased activity of AKT1 protein] (PMID 12511591)
- 4-(N-methyl-N-nitrosamino)-1-(3-pyridyl)-1-butanone results in increased phosphorylation of and results in increased activity of AKT1 protein (PMID 12511591)
- [4-(N-methyl-N-nitrosamino)-1-(3-pyridyl)-1-butanone results in increased phosphorylation of and results in increased activity of AKT1 protein] which results in increased phosphorylation of EIF4EBP1 protein (PMID 12511591)
- [4-(N-methyl-N-nitrosamino)-1-(3-pyridyl)-1-butanone results in increased phosphorylation of and results in increased activity of AKT1 protein] which results in increased phosphorylation of GSK3A protein (PMID 12511591)
- [4-(N-methyl-N-nitrosamino)-1-(3-pyridyl)-1-butanone results in increased phosphorylation of and results in increased activity of AKT1 protein] which results in increased phosphorylation of GSK3B protein (PMID 12511591)
- Bungarotoxins inhibits the reaction [4-(N-methyl-N-nitrosamino)-1-(3-pyridyl)-1-butanone results in increased phosphorylation of and results in increased activity of AKT1 protein] (PMID 12511591)
- GSK690693 inhibits the reaction [4-(N-methyl-N-nitrosamino)-1-(3-pyridyl)-1-butanone results in increased phosphorylation of AKT1 protein] (PMID 34784199)
- Mecamylamine inhibits the reaction [4-(N-methyl-N-nitrosamino)-1-(3-pyridyl)-1-butanone results in increased phosphorylation of and results in increased activity of AKT1 protein] (PMID 12511591)
- methyllycaconitine inhibits the reaction [4-(N-methyl-N-nitrosamino)-1-(3-pyridyl)-1-butanone results in increased phosphorylation of and results in increased activity of AKT1 protein] (PMID 12511591)
- [Benzo(a)pyrene co-treated with 4-(N-methyl-N-nitrosamino)-1-(3-pyridyl)-1-butanone] results in decreased expression of ARID4B mRNA (PMID 20146248)
- Atenolol inhibits the reaction [4-(N-methyl-N-nitrosamino)-1-(3-pyridyl)-1-butanone results in increased phosphorylation of ATF1 protein] (PMID 16671086)
- N-(2-(4-bromocinnamylamino)ethyl)-5-isoquinolinesulfonamide inhibits the reaction [4-(N-methyl-N-nitrosamino)-1-(3-pyridyl)-1-butanone results in increased phosphorylation of ATF1 protein] (PMID 16671086)
- RTKI cpd inhibits the reaction [4-(N-methyl-N-nitrosamino)-1-(3-pyridyl)-1-butanone results in increased phosphorylation of ATF1 protein] (PMID 16671086)
- [4-(N-methyl-N-nitrosamino)-1-(3-pyridyl)-1-butanone co-treated with Benzo(a)pyrene] results in increased expression of ATM mRNA (PMID 21882252)
- Catechin inhibits the reaction [[4-(N-methyl-N-nitrosamino)-1-(3-pyridyl)-1-butanone co-treated with Benzo(a)pyrene] results in increased expression of ATM mRNA] (PMID 21882252)
- [4-(N-methyl-N-nitrosamino)-1-(3-pyridyl)-1-butanone co-treated with Benzo(a)pyrene] results in increased expression of B4GALT1 mRNA (PMID 21882252)
- Catechin inhibits the reaction [[4-(N-methyl-N-nitrosamino)-1-(3-pyridyl)-1-butanone co-treated with Benzo(a)pyrene] results in increased expression of B4GALT1 mRNA] (PMID 21882252)
- SN50 peptide inhibits the reaction [4-(N-methyl-N-nitrosamino)-1-(3-pyridyl)-1-butanone results in decreased expression of BAD protein] (PMID 18508827)
- U 0126 inhibits the reaction [4-(N-methyl-N-nitrosamino)-1-(3-pyridyl)-1-butanone results in decreased expression of BAD protein] (PMID 18508827)
- [4-(N-methyl-N-nitrosamino)-1-(3-pyridyl)-1-butanone co-treated with Benzo(a)pyrene] results in increased expression of BARHL1 mRNA (PMID 21882252)
- Catechin inhibits the reaction [[4-(N-methyl-N-nitrosamino)-1-(3-pyridyl)-1-butanone co-treated with Benzo(a)pyrene] results in increased expression of BARHL1 mRNA] (PMID 21882252)
- [4-(N-methyl-N-nitrosamino)-1-(3-pyridyl)-1-butanone co-treated with Benzo(a)pyrene] results in increased expression of BAX mRNA (PMID 21882252)
- Catechin inhibits the reaction [[4-(N-methyl-N-nitrosamino)-1-(3-pyridyl)-1-butanone co-treated with Benzo(a)pyrene] results in increased expression of BAX mRNA] (PMID 21882252)
- [Nicotine co-treated with 4-(N-methyl-N-nitrosamino)-1-(3-pyridyl)-1-butanone] results in decreased expression of BAX protein (PMID 30259641)
- Bungarotoxins inhibits the reaction [4-(N-methyl-N-nitrosamino)-1-(3-pyridyl)-1-butanone results in increased expression of BCL2 mRNA] (PMID 16835749)
- SN50 peptide inhibits the reaction [4-(N-methyl-N-nitrosamino)-1-(3-pyridyl)-1-butanone results in increased expression of BCL2 protein] (PMID 18508827)
- U 0126 inhibits the reaction [4-(N-methyl-N-nitrosamino)-1-(3-pyridyl)-1-butanone results in increased expression of BCL2 protein] (PMID 18508827)
- SN50 peptide inhibits the reaction [4-(N-methyl-N-nitrosamino)-1-(3-pyridyl)-1-butanone results in increased expression of BIRC3 protein] (PMID 18508827)
- U 0126 inhibits the reaction [4-(N-methyl-N-nitrosamino)-1-(3-pyridyl)-1-butanone results in increased expression of BIRC3 protein] (PMID 18508827)
- zinc protoporphyrin analog inhibits the reaction [4-(N-methyl-N-nitrosamino)-1-(3-pyridyl)-1-butanone results in increased expression of BIRC3 protein] (PMID 18508827)
- 4-(N-methyl-N-nitrosamino)-1-(3-pyridyl)-1-butanone affects the localization of and results in increased expression of BIRC5 protein (PMID 21776270)
- [4-(N-methyl-N-nitrosamino)-1-(3-pyridyl)-1-butanone co-treated with Benzo(a)pyrene] results in increased expression of BOLA3 mRNA (PMID 21882252)
- Catechin inhibits the reaction [[4-(N-methyl-N-nitrosamino)-1-(3-pyridyl)-1-butanone co-treated with Benzo(a)pyrene] results in increased expression of BOLA3 mRNA] (PMID 21882252)
- CBR1 protein results in increased metabolism of 4-(N-methyl-N-nitrosamino)-1-(3-pyridyl)-1-butanone (PMID 11306090)
- Ethacrynic Acid inhibits the reaction [CBR1 protein results in increased metabolism of 4-(N-methyl-N-nitrosamino)-1-(3-pyridyl)-1-butanone] (PMID 11306090)
- Quercetin inhibits the reaction [CBR1 protein results in increased metabolism of 4-(N-methyl-N-nitrosamino)-1-(3-pyridyl)-1-butanone] (PMID 11306090)
- Rutin inhibits the reaction [CBR1 protein results in increased metabolism of 4-(N-methyl-N-nitrosamino)-1-(3-pyridyl)-1-butanone] (PMID 11306090)
- Vitamin K 3 inhibits the reaction [CBR1 protein results in increased metabolism of 4-(N-methyl-N-nitrosamino)-1-(3-pyridyl)-1-butanone] (PMID 11306090)
- 4-(N-methyl-N-nitrosamino)-1-(3-pyridyl)-1-butanone promotes the reaction [CDK4 protein binds to CCND1 protein] (PMID 18805435)
- 4-(N-methyl-N-nitrosamino)-1-(3-pyridyl)-1-butanone promotes the reaction [CDK6 protein binds to CCND1 protein] (PMID 18805435)
- Acetylcysteine inhibits the reaction [4-(N-methyl-N-nitrosamino)-1-(3-pyridyl)-1-butanone results in increased expression of CCND1 mRNA] (PMID 28321046)
- Benzamides analog inhibits the reaction [4-(N-methyl-N-nitrosamino)-1-(3-pyridyl)-1-butanone results in increased expression of CCND1 mRNA] (PMID 28321046)
- diphenyleneiodonium inhibits the reaction [4-(N-methyl-N-nitrosamino)-1-(3-pyridyl)-1-butanone results in increased expression of CCND1 mRNA] (PMID 28321046)
- Wortmannin inhibits the reaction [4-(N-methyl-N-nitrosamino)-1-(3-pyridyl)-1-butanone results in increased expression of CCND1 mRNA] (PMID 28321046)
- 4-(5-(4-chlorophenyl)-3-(trifluoromethyl)-1H-pyrazol-1-yl)benzenesulfonamide inhibits the reaction [4-(N-methyl-N-nitrosamino)-1-(3-pyridyl)-1-butanone results in decreased expression of CDKN1A protein] (PMID 18805435)
- 4-(N-methyl-N-nitrosamino)-1-(3-pyridyl)-1-butanone results in increased expression of and affects the localization of CDKN1A protein (PMID 18508827)
- SN50 peptide inhibits the reaction [4-(N-methyl-N-nitrosamino)-1-(3-pyridyl)-1-butanone results in increased expression of CDKN1A protein] (PMID 18508827)
- U 0126 inhibits the reaction [4-(N-methyl-N-nitrosamino)-1-(3-pyridyl)-1-butanone results in increased expression of CDKN1A protein] (PMID 18508827)
- zinc protoporphyrin analog inhibits the reaction [4-(N-methyl-N-nitrosamino)-1-(3-pyridyl)-1-butanone results in increased expression of and affects the localization of CDKN1A protein] (PMID 18508827)
- 4-(5-(4-chlorophenyl)-3-(trifluoromethyl)-1H-pyrazol-1-yl)benzenesulfonamide inhibits the reaction [4-(N-methyl-N-nitrosamino)-1-(3-pyridyl)-1-butanone results in decreased expression of CDKN1B protein] (PMID 18805435)
- [Nicotine co-treated with 4-(N-methyl-N-nitrosamino)-1-(3-pyridyl)-1-butanone] results in increased expression of CHRNA9 protein (PMID 30259641)
- 2-(2-amino-3-methoxyphenyl)-4H-1-benzopyran-4-one inhibits the reaction [4-(N-methyl-N-nitrosamino)-1-(3-pyridyl)-1-butanone results in increased expression of CNTN1 mRNA] (PMID 19027725)
- Bungarotoxins inhibits the reaction [4-(N-methyl-N-nitrosamino)-1-(3-pyridyl)-1-butanone results in increased expression of CNTN1 mRNA] (PMID 19027725)
- [4-(N-methyl-N-nitrosamino)-1-(3-pyridyl)-1-butanone co-treated with Benzo(a)pyrene] results in increased expression of COX17 mRNA (PMID 21882252)
- Catechin inhibits the reaction [[4-(N-methyl-N-nitrosamino)-1-(3-pyridyl)-1-butanone co-treated with Benzo(a)pyrene] results in increased expression of COX17 mRNA] (PMID 21882252)
- Atenolol inhibits the reaction [4-(N-methyl-N-nitrosamino)-1-(3-pyridyl)-1-butanone results in increased phosphorylation of CREB1 protein] (PMID 16671086)
- N-(2-(4-bromocinnamylamino)ethyl)-5-isoquinolinesulfonamide inhibits the reaction [4-(N-methyl-N-nitrosamino)-1-(3-pyridyl)-1-butanone results in increased phosphorylation of CREB1 protein] (PMID 16671086)
- RTKI cpd inhibits the reaction [4-(N-methyl-N-nitrosamino)-1-(3-pyridyl)-1-butanone results in increased phosphorylation of CREB1 protein] (PMID 16671086)
- 4-(N-methyl-N-nitrosamino)-1-(3-pyridyl)-1-butanone results in increased expression of and affects the localization of CTNNB1 protein (PMID 28321046)
- Acetylcysteine inhibits the reaction [4-(N-methyl-N-nitrosamino)-1-(3-pyridyl)-1-butanone results in increased expression of and affects the localization of CTNNB1 protein] (PMID 28321046)
- Wortmannin inhibits the reaction [4-(N-methyl-N-nitrosamino)-1-(3-pyridyl)-1-butanone results in increased expression of CTNNB1 protein] (PMID 28321046)
- CYB5A protein promotes the reaction [CYP2A6 protein results in increased activity of 4-(N-methyl-N-nitrosamino)-1-(3-pyridyl)-1-butanone] (PMID 15728263)
- [Benzo(a)pyrene co-treated with 4-(N-methyl-N-nitrosamino)-1-(3-pyridyl)-1-butanone] results in increased expression of CYP1A1 mRNA (PMID 20146248)
- CYP1A1 protein affects the metabolism of and results in increased activity of 4-(N-methyl-N-nitrosamino)-1-(3-pyridyl)-1-butanone (PMID 11774366)
- Grape Seed Proanthocyanidins inhibits the reaction [4-(N-methyl-N-nitrosamino)-1-(3-pyridyl)-1-butanone results in increased expression of CYP1A1 mRNA] (PMID 20146248)
- Grape Seed Proanthocyanidins inhibits the reaction [[Benzo(a)pyrene co-treated with 4-(N-methyl-N-nitrosamino)-1-(3-pyridyl)-1-butanone] results in increased expression of CYP1A1 mRNA] (PMID 20146248)
- CYP1A2 protein affects the metabolism of and results in increased activity of 4-(N-methyl-N-nitrosamino)-1-(3-pyridyl)-1-butanone (PMID 11774366)
- CYP1A2 protein results in increased activity of 4-(N-methyl-N-nitrosamino)-1-(3-pyridyl)-1-butanone (PMID 15728263)
- CYP1B1 protein affects the metabolism of and results in increased activity of 4-(N-methyl-N-nitrosamino)-1-(3-pyridyl)-1-butanone (PMID 11774366)
- Grape Seed Proanthocyanidins inhibits the reaction [4-(N-methyl-N-nitrosamino)-1-(3-pyridyl)-1-butanone results in increased expression of CYP1B1 mRNA] (PMID 20146248)
- CYP2A13 gene polymorphism inhibits the reaction [CYP2A13 protein results in increased metabolism of 4-(N-methyl-N-nitrosamino)-1-(3-pyridyl)-1-butanone] (PMID 18669584, 18669584)
- CYP2A13 gene polymorphism results in decreased hydroxylation of 4-(N-methyl-N-nitrosamino)-1-(3-pyridyl)-1-butanone (PMID 17922361)
- CYP2A13 protein affects the metabolism of 4-(N-methyl-N-nitrosamino)-1-(3-pyridyl)-1-butanone (PMID 12920169, 17717079)
- CYP2A13 protein promotes the reaction [4-(N-methyl-N-nitrosamino)-1-(3-pyridyl)-1-butanone results in increased phosphorylation of H2AX protein] (PMID 26231820)
- CYP2A13 protein results in increased hydroxylation of 4-(N-methyl-N-nitrosamino)-1-(3-pyridyl)-1-butanone (PMID 17922361)
- CYP2A13 protein results in increased metabolism of 4-(N-methyl-N-nitrosamino)-1-(3-pyridyl)-1-butanone (PMID 17717079, 18669584, 27567546)
- [CYP2A13 protein results in increased metabolism of 4-(N-methyl-N-nitrosamino)-1-(3-pyridyl)-1-butanone] which results in increased abundance of 4-hydroxy-1-(3-pyridyl)-1-butanone (PMID 27567546)
- [CYP2A13 protein results in increased metabolism of 4-(N-methyl-N-nitrosamino)-1-(3-pyridyl)-1-butanone] which results in increased abundance of 4-oxo-4-(3-pyridinebutanal) (PMID 27567546)
- [CYP2A13 protein results in increased metabolism of 4-(N-methyl-N-nitrosamino)-1-(3-pyridyl)-1-butanone] which results in increased abundance of 4-oxo-4-(3-pyridyl)butanoic acid (PMID 27567546)
- CYP2A13 protein results in increased metabolism of and results in increased activity of 4-(N-methyl-N-nitrosamino)-1-(3-pyridyl)-1-butanone (PMID 14633739, 15608128, 16917071)
- CYP2A13 protein results in increased metabolism of and results in increased susceptibility to 4-(N-methyl-N-nitrosamino)-1-(3-pyridyl)-1-butanone (PMID 26231820)
- CYP2A13 protein SNP results in decreased metabolism of 4-(N-methyl-N-nitrosamino)-1-(3-pyridyl)-1-butanone (PMID 14633739)
- CYP2A13 results in increased activity of 4-(N-methyl-N-nitrosamino)-1-(3-pyridyl)-1-butanone (PMID 21473878)
- CYP2A13 results in increased hydroxylation of 4-(N-methyl-N-nitrosamino)-1-(3-pyridyl)-1-butanone (PMID 21473878)
- Methoxsalen inhibits the reaction [CYP2A13 protein results in increased metabolism of 4-(N-methyl-N-nitrosamino)-1-(3-pyridyl)-1-butanone] (PMID 18669584)
- Methoxsalen inhibits the reaction [CYP2A13 protein results in increased metabolism of and results in increased activity of 4-(N-methyl-N-nitrosamino)-1-(3-pyridyl)-1-butanone] (PMID 17671098)
- Metyrapone inhibits the reaction [CYP2A13 protein results in increased metabolism of 4-(N-methyl-N-nitrosamino)-1-(3-pyridyl)-1-butanone] (PMID 18669584)
- Miconazole inhibits the reaction [CYP2A13 protein results in increased metabolism of 4-(N-methyl-N-nitrosamino)-1-(3-pyridyl)-1-butanone] (PMID 18669584)
- Tranylcypromine inhibits the reaction [CYP2A13 protein results in increased metabolism of 4-(N-methyl-N-nitrosamino)-1-(3-pyridyl)-1-butanone] (PMID 18669584)
- CYP2A6 protein affects the metabolism of 4-(N-methyl-N-nitrosamino)-1-(3-pyridyl)-1-butanone (PMID 12920169)
- CYP2A6 protein affects the metabolism of and results in increased activity of 4-(N-methyl-N-nitrosamino)-1-(3-pyridyl)-1-butanone (PMID 11774366)
- CYP2A6 protein results in increased activity of 4-(N-methyl-N-nitrosamino)-1-(3-pyridyl)-1-butanone (PMID 15728263)
- CYP2A6 protein results in increased metabolism of 4-(N-methyl-N-nitrosamino)-1-(3-pyridyl)-1-butanone (PMID 12115524, 12214673, 19018727)
- CYP2A6 protein results in increased metabolism of and results in increased activity of 4-(N-methyl-N-nitrosamino)-1-(3-pyridyl)-1-butanone (PMID 11259349, 11684323, 11805739)
- CYP2A6 results in increased activity of 4-(N-methyl-N-nitrosamino)-1-(3-pyridyl)-1-butanone (PMID 21473878)
- CYP2A6 results in increased hydroxylation of 4-(N-methyl-N-nitrosamino)-1-(3-pyridyl)-1-butanone (PMID 21473878)
- CYP2B6 protein affects the metabolism of 4-(N-methyl-N-nitrosamino)-1-(3-pyridyl)-1-butanone (PMID 12920169)
- [CYP2B6 protein co-treated with cupric chloride co-treated with NADP] results in increased metabolism of 4-(N-methyl-N-nitrosamino)-1-(3-pyridyl)-1-butanone (PMID 32672941)
- CYP2B6 protein results in increased activity of 4-(N-methyl-N-nitrosamino)-1-(3-pyridyl)-1-butanone (PMID 10799646)
- CYP2C19 protein affects the metabolism of and results in increased activity of 4-(N-methyl-N-nitrosamino)-1-(3-pyridyl)-1-butanone (PMID 11774366)
- CYP2D6 protein results in increased metabolism of 4-(N-methyl-N-nitrosamino)-1-(3-pyridyl)-1-butanone (PMID 2070484)
- CYP2E1 protein affects the metabolism of 4-(N-methyl-N-nitrosamino)-1-(3-pyridyl)-1-butanone (PMID 12920169)
- CYP2E1 protein results in increased metabolism of 4-(N-methyl-N-nitrosamino)-1-(3-pyridyl)-1-butanone (PMID 12115524)
- CYP3A4 protein affects the metabolism of and results in increased activity of 4-(N-methyl-N-nitrosamino)-1-(3-pyridyl)-1-butanone (PMID 11774366)
- CYP3A4 protein results in increased metabolism of 4-(N-methyl-N-nitrosamino)-1-(3-pyridyl)-1-butanone (PMID 9029045)
- DHRS3 protein results in increased metabolism of 4-(N-methyl-N-nitrosamino)-1-(3-pyridyl)-1-butanone (PMID 25451588)
- DHRS7 protein results in increased reduction of 4-(N-methyl-N-nitrosamino)-1-(3-pyridyl)-1-butanone (PMID 24246760)
- Acetylcysteine inhibits the reaction [4-(N-methyl-N-nitrosamino)-1-(3-pyridyl)-1-butanone results in increased expression of DKK1 mRNA] (PMID 28321046)
- Benzamides analog inhibits the reaction [4-(N-methyl-N-nitrosamino)-1-(3-pyridyl)-1-butanone results in increased expression of DKK1 mRNA] (PMID 28321046)
- diphenyleneiodonium inhibits the reaction [4-(N-methyl-N-nitrosamino)-1-(3-pyridyl)-1-butanone results in increased expression of DKK1 mRNA] (PMID 28321046)
- Wortmannin inhibits the reaction [4-(N-methyl-N-nitrosamino)-1-(3-pyridyl)-1-butanone results in increased expression of DKK1 mRNA] (PMID 28321046)
- Atenolol inhibits the reaction [4-(N-methyl-N-nitrosamino)-1-(3-pyridyl)-1-butanone results in increased phosphorylation of EGFR protein] (PMID 16671086)
- NIPBL mRNA alternative form promotes the reaction [4-(N-methyl-N-nitrosamino)-1-(3-pyridyl)-1-butanone results in decreased expression of FEN1 protein] (PMID 35435490)
- [Benzo(a)pyrene co-treated with 4-(N-methyl-N-nitrosamino)-1-(3-pyridyl)-1-butanone] results in increased expression of FTH1 mRNA (PMID 20146248)
- [Benzo(a)pyrene co-treated with 4-(N-methyl-N-nitrosamino)-1-(3-pyridyl)-1-butanone] results in increased expression of FXYD3 mRNA (PMID 20146248)
- Bungarotoxins inhibits the reaction [4-(N-methyl-N-nitrosamino)-1-(3-pyridyl)-1-butanone results in increased activity of GATA3 protein] (PMID 16835749)
- Mecamylamine inhibits the reaction [4-(N-methyl-N-nitrosamino)-1-(3-pyridyl)-1-butanone results in increased activity of GATA3 protein] (PMID 16835749)
- 2-(4-morpholinyl)-8-phenyl-4H-1-benzopyran-4-one inhibits the reaction [4-(N-methyl-N-nitrosamino)-1-(3-pyridyl)-1-butanone results in increased expression of H2AX protein] (PMID 34784199)
- 2-morpholin-4-yl-6-thianthren-1-yl-pyran-4-one inhibits the reaction [4-(N-methyl-N-nitrosamino)-1-(3-pyridyl)-1-butanone results in increased expression of H2AX protein] (PMID 34784199)
- 2-morpholin-4-yl-6-thianthren-1-yl-pyran-4-one inhibits the reaction [4-(N-methyl-N-nitrosamino)-1-(3-pyridyl)-1-butanone results in increased phosphorylation of H2AX protein] (PMID 26231820)
- [4-(N-methyl-N-nitrosamino)-1-(3-pyridyl)-1-butanone co-treated with Benzo(a)pyrene] results in increased phosphorylation of H2AX protein (PMID 21882252)
- Caffeine inhibits the reaction [4-(N-methyl-N-nitrosamino)-1-(3-pyridyl)-1-butanone results in increased phosphorylation of H2AX protein] (PMID 26231820)
- Catechin inhibits the reaction [[4-(N-methyl-N-nitrosamino)-1-(3-pyridyl)-1-butanone co-treated with Benzo(a)pyrene] results in increased phosphorylation of H2AX protein] (PMID 21882252)
- GSK690693 inhibits the reaction [4-(N-methyl-N-nitrosamino)-1-(3-pyridyl)-1-butanone results in increased expression of H2AX protein] (PMID 34784199)
- methyllycaconitine inhibits the reaction [4-(N-methyl-N-nitrosamino)-1-(3-pyridyl)-1-butanone results in increased expression of H2AX protein] (PMID 34784199)
- NIPBL mRNA alternative form promotes the reaction [4-(N-methyl-N-nitrosamino)-1-(3-pyridyl)-1-butanone results in increased expression of H2AX protein modified form] (PMID 35435490)
- Wortmannin inhibits the reaction [4-(N-methyl-N-nitrosamino)-1-(3-pyridyl)-1-butanone results in increased expression of H2AX protein] (PMID 34784199)
- [Benzo(a)pyrene co-treated with 4-(N-methyl-N-nitrosamino)-1-(3-pyridyl)-1-butanone] results in increased expression of HBA2 mRNA (PMID 20146248)
- 2'-deoxythymidylyl-(3'-5')-2'-deoxyadenosine inhibits the reaction [4-(N-methyl-N-nitrosamino)-1-(3-pyridyl)-1-butanone results in increased expression of HES1 mRNA] (PMID 28321046)
- SN50 peptide inhibits the reaction [4-(N-methyl-N-nitrosamino)-1-(3-pyridyl)-1-butanone results in increased expression of HMOX1 protein] (PMID 18508827)
- U 0126 inhibits the reaction [4-(N-methyl-N-nitrosamino)-1-(3-pyridyl)-1-butanone results in increased expression of HMOX1 protein] (PMID 18508827)
- zinc protoporphyrin analog inhibits the reaction [4-(N-methyl-N-nitrosamino)-1-(3-pyridyl)-1-butanone results in increased expression of HMOX1 protein] (PMID 18508827)
- drospirenone inhibits the reaction [HSD11B1 protein results in increased reduction of 4-(N-methyl-N-nitrosamino)-1-(3-pyridyl)-1-butanone] (PMID 28257955)
- Ethinyl Estradiol inhibits the reaction [HSD11B1 protein results in increased reduction of 4-(N-methyl-N-nitrosamino)-1-(3-pyridyl)-1-butanone] (PMID 28257955)
- HSD11B1 protein results in increased reduction of 4-(N-methyl-N-nitrosamino)-1-(3-pyridyl)-1-butanone (PMID 28257955)
- Progesterone inhibits the reaction [HSD11B1 protein results in increased reduction of 4-(N-methyl-N-nitrosamino)-1-(3-pyridyl)-1-butanone] (PMID 28257955)
- Testosterone inhibits the reaction [HSD11B1 protein results in increased reduction of 4-(N-methyl-N-nitrosamino)-1-(3-pyridyl)-1-butanone] (PMID 28257955)
- [Benzo(a)pyrene co-treated with 4-(N-methyl-N-nitrosamino)-1-(3-pyridyl)-1-butanone] results in increased expression of HSD11B2 mRNA (PMID 20146248)
- Grape Seed Proanthocyanidins inhibits the reaction [[Benzo(a)pyrene co-treated with 4-(N-methyl-N-nitrosamino)-1-(3-pyridyl)-1-butanone] results in increased expression of HSD11B2 mRNA] (PMID 20146248)
- [Benzo(a)pyrene co-treated with 4-(N-methyl-N-nitrosamino)-1-(3-pyridyl)-1-butanone] results in increased expression of KRT15 mRNA (PMID 20146248)
- [4-(N-methyl-N-nitrosamino)-1-(3-pyridyl)-1-butanone co-treated with Benzo(a)pyrene] results in increased phosphorylation of MAP2K1 protein (PMID 21882252)
- Catechin inhibits the reaction [[4-(N-methyl-N-nitrosamino)-1-(3-pyridyl)-1-butanone co-treated with Benzo(a)pyrene] results in increased phosphorylation of MAP2K1 protein] (PMID 21882252)
- [4-(N-methyl-N-nitrosamino)-1-(3-pyridyl)-1-butanone co-treated with Benzo(a)pyrene] results in increased phosphorylation of MAP2K2 protein (PMID 21882252)
- Catechin inhibits the reaction [[4-(N-methyl-N-nitrosamino)-1-(3-pyridyl)-1-butanone co-treated with Benzo(a)pyrene] results in increased phosphorylation of MAP2K2 protein] (PMID 21882252)
- [4-(N-methyl-N-nitrosamino)-1-(3-pyridyl)-1-butanone co-treated with Benzo(a)pyrene] results in increased phosphorylation of MAPK1 protein (PMID 21882252)
- 4-(N-methyl-N-nitrosamino)-1-(3-pyridyl)-1-butanone results in increased phosphorylation of and results in increased activity of MAPK1 protein (PMID 15603589)
- Atenolol inhibits the reaction [4-(N-methyl-N-nitrosamino)-1-(3-pyridyl)-1-butanone results in increased phosphorylation of MAPK1 protein] (PMID 16671086)
- Catechin inhibits the reaction [[4-(N-methyl-N-nitrosamino)-1-(3-pyridyl)-1-butanone co-treated with Benzo(a)pyrene] results in increased phosphorylation of MAPK1 protein] (PMID 21882252)
- N-(2-(4-bromocinnamylamino)ethyl)-5-isoquinolinesulfonamide inhibits the reaction [4-(N-methyl-N-nitrosamino)-1-(3-pyridyl)-1-butanone results in increased phosphorylation of MAPK1 protein] (PMID 16671086)
- [Nicotine co-treated with 4-(N-methyl-N-nitrosamino)-1-(3-pyridyl)-1-butanone] results in increased phosphorylation of MAPK1 protein (PMID 30259641)
- RTKI cpd inhibits the reaction [4-(N-methyl-N-nitrosamino)-1-(3-pyridyl)-1-butanone results in increased phosphorylation of MAPK1 protein] (PMID 16671086)
- U 0126 inhibits the reaction [4-(N-methyl-N-nitrosamino)-1-(3-pyridyl)-1-butanone results in increased phosphorylation of MAPK1 protein] (PMID 18508827)
- [4-(N-methyl-N-nitrosamino)-1-(3-pyridyl)-1-butanone co-treated with Benzo(a)pyrene] results in increased phosphorylation of MAPK3 protein (PMID 21882252)
- 4-(N-methyl-N-nitrosamino)-1-(3-pyridyl)-1-butanone results in increased phosphorylation of and results in increased activity of MAPK3 protein (PMID 15603589)
- Atenolol inhibits the reaction [4-(N-methyl-N-nitrosamino)-1-(3-pyridyl)-1-butanone results in increased phosphorylation of MAPK3 protein] (PMID 16671086)
- Catechin inhibits the reaction [[4-(N-methyl-N-nitrosamino)-1-(3-pyridyl)-1-butanone co-treated with Benzo(a)pyrene] results in increased phosphorylation of MAPK3 protein] (PMID 21882252)
- N-(2-(4-bromocinnamylamino)ethyl)-5-isoquinolinesulfonamide inhibits the reaction [4-(N-methyl-N-nitrosamino)-1-(3-pyridyl)-1-butanone results in increased phosphorylation of MAPK3 protein] (PMID 16671086)
- [Nicotine co-treated with 4-(N-methyl-N-nitrosamino)-1-(3-pyridyl)-1-butanone] results in increased phosphorylation of MAPK3 protein (PMID 30259641)
- RTKI cpd inhibits the reaction [4-(N-methyl-N-nitrosamino)-1-(3-pyridyl)-1-butanone results in increased phosphorylation of MAPK3 protein] (PMID 16671086)
- U 0126 inhibits the reaction [4-(N-methyl-N-nitrosamino)-1-(3-pyridyl)-1-butanone results in increased phosphorylation of MAPK3 protein] (PMID 18508827)
- MIR21 mRNA affects the reaction [4-(N-methyl-N-nitrosamino)-1-(3-pyridyl)-1-butanone results in decreased expression of MSH2 protein] (PMID 32326378)
- [4-(N-methyl-N-nitrosamino)-1-(3-pyridyl)-1-butanone co-treated with Benzo(a)pyrene] results in increased expression of MRPL41 mRNA (PMID 21882252)
- Catechin inhibits the reaction [[4-(N-methyl-N-nitrosamino)-1-(3-pyridyl)-1-butanone co-treated with Benzo(a)pyrene] results in increased expression of MRPL41 mRNA] (PMID 21882252)
- 4-(N-methyl-N-nitrosamino)-1-(3-pyridyl)-1-butanone results in decreased expression of and affects the localization of MSH1 protein (PMID 32326378)
